Organism: Streptococcus gordonii (strain Challis / ATCC 35105 / BCRC 15272 / CH1 / DL1 / V288)

Sub-pathway: S-adenosyl-L-methionine from L-methionine
Step 1 of 1: S-adenosylmethionine synthase, gene metK (SGO_0987), UniProt A8AWW6, EC 2.5.1.6
  L-methionine + ATP + H2O = S-adenosyl-L-methionine + phosphate + diphosphate [RHEA:21080]
  Cofactors: Mg(2+), K(+)
  Location: Cytoplasm
  Function: Catalyzes the formation of S-adenosylmethionine (AdoMet) from methionine and ATP. The overall synthetic reaction is composed of two sequential steps, AdoMet formation and the subsequent tripolyphosphate hydrolysis which occurs prior to release of AdoMet from the enzyme.
  Evidence for the pathway: by sequence model

Pathway: S-adenosyl-L-methionine biosynthesis (amino-acid biosynthesis) in Streptococcus gordonii (strain Challis / ATCC 35105 / BCRC 15272 / CH1 / DL1 / V288).
